RHEA:78151: a 3-acyl-sn-glycerol + H2O = glycerol + a fatty acid + H(+)

Left side:
- a 3-acyl-sn-glycerol [3-acyl-sn-glycerol]: CHEBI:64760; formula C4H7O4R, charge 0; SMILES *C(=O)OC[C@H](O)CO
- H2O [water]: CHEBI:15377; formula H2O, charge 0; SMILES O
Right side:
- glycerol: CHEBI:17754; formula C3H8O3, charge 0; SMILES OCC(O)CO
- a fatty acid [fatty acid anion]: CHEBI:28868; formula CO2R, charge -1; SMILES *C(=O)[O-]
- H(+) [hydron]: CHEBI:15378; formula H, charge 1; SMILES [H+]
Reaction SMILES (left to right): *C(=O)OC[C@H](O)CO.[H]O[H]>>OCC(O)CO.*C(=O)[O-].[H+]
Status: preliminary, chemically balanced.
Gene Ontology function: GO:0047372 monoacylglycerol lipase activity
Specific form of: a 1-acylglycerol + H2O = glycerol + a fatty acid + H(+) (RHEA:34019)
